Left side:
- 10 x malonyl-CoA [malonyl-CoA(5−)]: CHEBI:57384; formula C24H33N7O19P3S, charge -5; SMILES CC(C)(COP(=O)([O-])OP(=O)([O-])OC[C@H]1O[C@@H](n2cnc3c(N)ncnc32)[C@H](O)[C@@H]1OP(=O)([O-])[O-])[C@@H](O)C(=O)NCCC(=O)NCCSC(=O)CC(=O)[O-]
- acetyl-CoA [acetyl-CoA(4−)]: CHEBI:57288; formula C23H34N7O17P3S, charge -4; SMILES CC(=O)SCCNC(=O)CCNC(=O)[C@H](O)C(C)(C)COP(=O)([O-])OP(=O)([O-])OC[C@H]1O[C@@H](n2cnc3c(N)ncnc32)[C@H](O)[C@@H]1OP(=O)([O-])[O-]
- 3 x AH2 [hydrogen donor]: CHEBI:17499; formula H2R, charge 0; SMILES [H]*[H]
- 8 x NADPH [NADPH(4−)]: CHEBI:57783; formula C21H26N7O17P3, charge -4; SMILES NC(=O)C1=CN([C@@H]2O[C@H](COP(=O)([O-])OP(=O)([O-])OC[C@H]3O[C@@H](n4cnc5c(N)ncnc54)[C@H](OP(=O)([O-])[O-])[C@@H]3O)[C@@H](O)[C@H]2O)C=CC1
- 18 x H(+) [hydron]: CHEBI:15378; formula H, charge 1; SMILES [H+]
Right side:
- cordypyrone A: CHEBI:190187; formula C22H28O3, charge 0; SMILES C/C=C/C=C/C=C/CCCCCC/C=C/C=C/c1cc(O)cc(=O)o1
- 3 x A [hydrogen acceptor]: CHEBI:13193; formula R, charge 0; SMILES *
- 10 x CO2 [carbon dioxide]: CHEBI:16526; formula CO2, charge 0; SMILES O=C=O
- 8 x NADP(+) [NADP(3−)]: CHEBI:58349; formula C21H25N7O17P3, charge -3; SMILES NC(=O)c1ccc[n+]([C@@H]2O[C@H](COP(=O)([O-])OP(=O)([O-])OC[C@H]3O[C@@H](n4cnc5c(N)ncnc54)[C@H](OP(=O)([O-])[O-])[C@@H]3O)[C@@H](O)[C@H]2O)c1
- 8 x H2O [water]: CHEBI:15377; formula H2O, charge 0; SMILES O
- 11 x CoA [coenzyme A(4−)]: CHEBI:57287; formula C21H32N7O16P3S, charge -4; SMILES CC(C)(COP(=O)([O-])OP(=O)([O-])OC[C@H]1O[C@@H](n2cnc3c(N)ncnc32)[C@H](O)[C@@H]1OP(=O)([O-])[O-])[C@@H](O)C(=O)NCCC(=O)NCCS
Reaction SMILES (left to right): CC(C)(COP(=O)([O-])OP(=O)([O-])OC[C@H]1O[C@@H](N2C=NC3=C2N=CN=C3N)[C@H](O)[C@@H]1OP(=O)([O-])[O-])[C@@H](O)C(=O)NCCC(=O)NCCSC(=O)CC(=O)[O-].CC(C)(COP(=O)([O-])OP(=O)([O-])OC[C@H]1O[C@@H](N2C=NC3=C2N=CN=C3N)[C@H](O)[C@@H]1OP(=O)([O-])[O-])[C@@H](O)C(=O)NCCC(=O)NCCSC(=O)CC(=O)[O-].CC(C)(COP(=O)([O-])OP(=O)([O-])OC[C@H]1O[C@@H](N2C=NC3=C2N=CN=C3N)[C@H](O)[C@@H]1OP(=O)([O-])[O-])[C@@H](O)C(=O)NCCC(=O)NCCSC(=O)CC(=O)[O-].CC(C)(COP(=O)([O-])OP(=O)([O-])OC[C@H]1O[C@@H](N2C=NC3=C2N=CN=C3N)[C@H](O)[C@@H]1OP(=O)([O-])[O-])[C@@H](O)C(=O)NCCC(=O)NCCSC(=O)CC(=O)[O-].CC(C)(COP(=O)([O-])OP(=O)([O-])OC[C@H]1O[C@@H](N2C=NC3=C2N=CN=C3N)[C@H](O)[C@@H]1OP(=O)([O-])[O-])[C@@H](O)C(=O)NCCC(=O)NCCSC(=O)CC(=O)[O-].CC(C)(COP(=O)([O-])OP(=O)([O-])OC[C@H]1O[C@@H](N2C=NC3=C2N=CN=C3N)[C@H](O)[C@@H]1OP(=O)([O-])[O-])[C@@H](O)C(=O)NCCC(=O)NCCSC(=O)CC(=O)[O-].CC(C)(COP(=O)([O-])OP(=O)([O-])OC[C@H]1O[C@@H](N2C=NC3=C2N=CN=C3N)[C@H](O)[C@@H]1OP(=O)([O-])[O-])[C@@H](O)C(=O)NCCC(=O)NCCSC(=O)CC(=O)[O-].CC(C)(COP(=O)([O-])OP(=O)([O-])OC[C@H]1O[C@@H](N2C=NC3=C2N=CN=C3N)[C@H](O)[C@@H]1OP(=O)([O-])[O-])[C@@H](O)C(=O)NCCC(=O)NCCSC(=O)CC(=O)[O-].CC(C)(COP(=O)([O-])OP(=O)([O-])OC[C@H]1O[C@@H](N2C=NC3=C2N=CN=C3N)[C@H](O)[C@@H]1OP(=O)([O-])[O-])[C@@H](O)C(=O)NCCC(=O)NCCSC(=O)CC(=O)[O-].CC(C)(COP(=O)([O-])OP(=O)([O-])OC[C@H]1O[C@@H](N2C=NC3=C2N=CN=C3N)[C@H](O)[C@@H]1OP(=O)([O-])[O-])[C@@H](O)C(=O)NCCC(=O)NCCSC(=O)CC(=O)[O-].CC(=O)SCCNC(=O)CCNC(=O)[C@H](O)C(C)(C)COP(=O)([O-])OP(=O)([O-])OC[C@H]1O[C@@H](N2C=NC3=C2N=CN=C3N)[C@H](O)[C@@H]1OP(=O)([O-])[O-].[H]*[H].[H]*[H].[H]*[H].NC(=O)C1=CN([C@@H]2O[C@H](COP(=O)([O-])OP(=O)([O-])OC[C@H]3O[C@@H](N4C=NC5=C4N=CN=C5N)[C@H](OP(=O)([O-])[O-])[C@@H]3O)[C@@H](O)[C@H]2O)C=CC1.NC(=O)C1=CN([C@@H]2O[C@H](COP(=O)([O-])OP(=O)([O-])OC[C@H]3O[C@@H](N4C=NC5=C4N=CN=C5N)[C@H](OP(=O)([O-])[O-])[C@@H]3O)[C@@H](O)[C@H]2O)C=CC1.NC(=O)C1=CN([C@@H]2O[C@H](COP(=O)([O-])OP(=O)([O-])OC[C@H]3O[C@@H](N4C=NC5=C4N=CN=C5N)[C@H](OP(=O)([O-])[O-])[C@@H]3O)[C@@H](O)[C@H]2O)C=CC1.NC(=O)C1=CN([C@@H]2O[C@H](COP(=O)([O-])OP(=O)([O-])OC[C@H]3O[C@@H](N4C=NC5=C4N=CN=C5N)[C@H](OP(=O)([O-])[O-])[C@@H]3O)[C@@H](O)[C@H]2O)C=CC1.NC(=O)C1=CN([C@@H]2O[C@H](COP(=O)([O-])OP(=O)([O-])OC[C@H]3O[C@@H](N4C=NC5=C4N=CN=C5N)[C@H](OP(=O)([O-])[O-])[C@@H]3O)[C@@H](O)[C@H]2O)C=CC1.NC(=O)C1=CN([C@@H]2O[C@H](COP(=O)([O-])OP(=O)([O-])OC[C@H]3O[C@@H](N4C=NC5=C4N=CN=C5N)[C@H](OP(=O)([O-])[O-])[C@@H]3O)[C@@H](O)[C@H]2O)C=CC1.NC(=O)C1=CN([C@@H]2O[C@H](COP(=O)([O-])OP(=O)([O-])OC[C@H]3O[C@@H](N4C=NC5=C4N=CN=C5N)[C@H](OP(=O)([O-])[O-])[C@@H]3O)[C@@H](O)[C@H]2O)C=CC1.NC(=O)C1=CN([C@@H]2O[C@H](COP(=O)([O-])OP(=O)([O-])OC[C@H]3O[C@@H](N4C=NC5=C4N=CN=C5N)[C@H](OP(=O)([O-])[O-])[C@@H]3O)[C@@H](O)[C@H]2O)C=CC1.[H+].[H+].[H+].[H+].[H+].[H+].[H+].[H+].[H+].[H+].[H+].[H+].[H+].[H+].[H+].[H+].[H+].[H+]>>C/C=C/C=C/C=C/CCCCCC/C=C/C=C/C1=CC(O)=CC(=O)O1.*.*.*.O=C=O.O=C=O.O=C=O.O=C=O.O=C=O.O=C=O.O=C=O.O=C=O.O=C=O.O=C=O.NC(=O)C1=CC=C[N+]([C@@H]2O[C@H](COP(=O)([O-])OP(=O)([O-])OC[C@H]3O[C@@H](N4C=NC5=C4N=CN=C5N)[C@H](OP(=O)([O-])[O-])[C@@H]3O)[C@@H](O)[C@H]2O)=C1.NC(=O)C1=CC=C[N+]([C@@H]2O[C@H](COP(=O)([O-])OP(=O)([O-])OC[C@H]3O[C@@H](N4C=NC5=C4N=CN=C5N)[C@H](OP(=O)([O-])[O-])[C@@H]3O)[C@@H](O)[C@H]2O)=C1.NC(=O)C1=CC=C[N+]([C@@H]2O[C@H](COP(=O)([O-])OP(=O)([O-])OC[C@H]3O[C@@H](N4C=NC5=C4N=CN=C5N)[C@H](OP(=O)([O-])[O-])[C@@H]3O)[C@@H](O)[C@H]2O)=C1.NC(=O)C1=CC=C[N+]([C@@H]2O[C@H](COP(=O)([O-])OP(=O)([O-])OC[C@H]3O[C@@H](N4C=NC5=C4N=CN=C5N)[C@H](OP(=O)([O-])[O-])[C@@H]3O)[C@@H](O)[C@H]2O)=C1.NC(=O)C1=CC=C[N+]([C@@H]2O[C@H](COP(=O)([O-])OP(=O)([O-])OC[C@H]3O[C@@H](N4C=NC5=C4N=CN=C5N)[C@H](OP(=O)([O-])[O-])[C@@H]3O)[C@@H](O)[C@H]2O)=C1.NC(=O)C1=CC=C[N+]([C@@H]2O[C@H](COP(=O)([O-])OP(=O)([O-])OC[C@H]3O[C@@H](N4C=NC5=C4N=CN=C5N)[C@H](OP(=O)([O-])[O-])[C@@H]3O)[C@@H](O)[C@H]2O)=C1.NC(=O)C1=CC=C[N+]([C@@H]2O[C@H](COP(=O)([O-])OP(=O)([O-])OC[C@H]3O[C@@H](N4C=NC5=C4N=CN=C5N)[C@H](OP(=O)([O-])[O-])[C@@H]3O)[C@@H](O)[C@H]2O)=C1.NC(=O)C1=CC=C[N+]([C@@H]2O[C@H](COP(=O)([O-])OP(=O)([O-])OC[C@H]3O[C@@H](N4C=NC5=C4N=CN=C5N)[C@H](OP(=O)([O-])[O-])[C@@H]3O)[C@@H](O)[C@H]2O)=C1.CC(C)(COP(=O)([O-])OP(=O)([O-])OC[C@H]1O[C@@H](N2C=NC3=C2N=CN=C3N)[C@H](O)[C@@H]1OP(=O)([O-])[O-])[C@@H](O)C(=O)NCCC(=O)NCCS.CC(C)(COP(=O)([O-])OP(=O)([O-])OC[C@H]1O[C@@H](N2C=NC3=C2N=CN=C3N)[C@H](O)[C@@H]1OP(=O)([O-])[O-])[C@@H](O)C(=O)NCCC(=O)NCCS.CC(C)(COP(=O)([O-])OP(=O)([O-])OC[C@H]1O[C@@H](N2C=NC3=C2N=CN=C3N)[C@H](O)[C@@H]1OP(=O)([O-])[O-])[C@@H](O)C(=O)NCCC(=O)NCCS.CC(C)(COP(=O)([O-])OP(=O)([O-])OC[C@H]1O[C@@H](N2C=NC3=C2N=CN=C3N)[C@H](O)[C@@H]1OP(=O)([O-])[O-])[C@@H](O)C(=O)NCCC(=O)NCCS.CC(C)(COP(=O)([O-])OP(=O)([O-])OC[C@H]1O[C@@H](N2C=NC3=C2N=CN=C3N)[C@H](O)[C@@H]1OP(=O)([O-])[O-])[C@@H](O)C(=O)NCCC(=O)NCCS.CC(C)(COP(=O)([O-])OP(=O)([O-])OC[C@H]1O[C@@H](N2C=NC3=C2N=CN=C3N)[C@H](O)[C@@H]1OP(=O)([O-])[O-])[C@@H](O)C(=O)NCCC(=O)NCCS.CC(C)(COP(=O)([O-])OP(=O)([O-])OC[C@H]1O[C@@H](N2C=NC3=C2N=CN=C3N)[C@H](O)[C@@H]1OP(=O)([O-])[O-])[C@@H](O)C(=O)NCCC(=O)NCCS.CC(C)(COP(=O)([O-])OP(=O)([O-])OC[C@H]1O[C@@H](N2C=NC3=C2N=CN=C3N)[C@H](O)[C@@H]1OP(=O)([O-])[O-])[C@@H](O)C(=O)NCCC(=O)NCCS.CC(C)(COP(=O)([O-])OP(=O)([O-])OC[C@H]1O[C@@H](N2C=NC3=C2N=CN=C3N)[C@H](O)[C@@H]1OP(=O)([O-])[O-])[C@@H](O)C(=O)NCCC(=O)NCCS.CC(C)(COP(=O)([O-])OP(=O)([O-])OC[C@H]1O[C@@H](N2C=NC3=C2N=CN=C3N)[C@H](O)[C@@H]1OP(=O)([O-])[O-])[C@@H](O)C(=O)NCCC(=O)NCCS.CC(C)(COP(=O)([O-])OP(=O)([O-])OC[C@H]1O[C@@H](N2C=NC3=C2N=CN=C3N)[C@H](O)[C@@H]1OP(=O)([O-])[O-])[C@@H](O)C(=O)NCCC(=O)NCCS.[H]O[H].[H]O[H].[H]O[H].[H]O[H].[H]O[H].[H]O[H].[H]O[H].[H]O[H]
Status: approved, chemically balanced.

Enzymes curated in Swiss-Prot (2 proteins, 1 organisms):
- Cordyceps militaris (strain CM01) (Caterpillar fungus): milB, Trans-enoyl reductase milB (G3JUI7; physiological direction left-to-right; experimental; PMID:34548637); milA, Highly reducing polyketide synthase milA (G3JUI8; physiological direction left-to-right; experimental; PMID:34548637)

Literature: PMID:34548637

These participants make up RHEA:71139: 10 malonyl-CoA + acetyl-CoA + 3 AH2 + 8 NADPH + 18 H(+) = cordypyrone A + 3 A + 10 CO2 + 8 NADP(+) + 11 CoA + 8 H2O
